Organism: Homo sapiens
Type: enzyme
General function: Involved in monooxygenase activity
Domains: p450 (PF00067)

Associated metabolites:
Thromboxane A2; Prostaglandin H2

Pathways:
Arachidonic Acid Metabolism (SMP00075)

Gene Ontology:
Function: cation binding; heme binding; monooxygenase activity; electron carrier activity; ion binding; metal ion binding; binding; catalytic activity; transition metal ion binding; iron ion binding; oxidoreductase activity
Process: metabolic process; oxidation reduction

References:
PMID 11181995, PMID 8125298, PMID 9373149

Protein: HCG14925, isoform CRA_a (UniProt Q53F23, HMDBP07359); also called SubName: Thromboxane A synthase 1 (Platelet, cytochrome P450, family 5, subfamily A) isoform TXS-I variant